Disentangling the role of astrocytes in alcohol use disorder
Disentangling the role of astrocytes in alcohol use disorder. Louise Adermark, et al. Alcohol Clin Exp Res. ;40(9):1802-1816. PMC5407469, F6

Ethanol can perturb excitatory balance by altering astrocyte calcium signaling and the clearance of neurotransmitters. Ethanol modulates receptor-mediated responses in a pathway specific manner, and may directly increase Ca2+signaling in a subset of astrocytes. Ethanol also suppresses adenosine-uptake via the astrocytic equilibrative nucleoside transporter 1 (ENT1), leading to increased levels of adenosine and activation of purinergic receptors (A1AR, A2AR, P2XR) resulting in indirect modulation of glutamate and GABA clearence. MR=muscarinic receptor, 5-HTR=serotonin receptor. See text for further details.
